MNXR100435: Guanosine transport in via sodium symport

Reaction: guanosine (MNXM1103400) [side 1] + Na(+) (MNXM27) [side 1] = guanosine (MNXM1103400) [side 2] + Na(+) (MNXM27) [side 2]
Mass and charge balanced. Transport between compartments.

The same reaction in each source database:
- BiGG GSNt4 (Guanosine transport in via sodium symport): Guanosine [cytosol] + Sodium [cytosol] = Guanosine [extracellular] + Sodium [extracellular]
- Rhea 69935: guanosine(out) + Na(+)(out) = guanosine(in) + Na(+)(in)
- VMH GSNt4: Sodium [extracellular] + Guanosine [extracellular] => Sodium [cytosol] + Guanosine [cytosol]
